Deferasirox
Mus musculus, Comparative Toxicogenomics Database, MeSH D000077588

Deferasirox results in increased expression of protein:
- Casp3, Havcr1, Lcn2 (PMID 21439361)

Deferasirox results in increased activity of protein:
- Casp3 (PMID 21439361)
